MNXR184961: DNA-formamidopyrimidine glycosylase

Reaction: a ring-opened 7-methylguanine in DNA (MNXM17361) + H2O (WATER) = DNA-containing-a-Apyrimidinic-Sites (MNXM728959) + 2,6-diamino-4-hydroxy-5-(N-methylformamido)pyrimidine (MNXM9778)
Not balanced or not checked.
EC numbers: 3.2.2.23 (DNA-formamidopyrimidine glycosylase)

The same reaction in each source database:
- ModelSEED rxn43097: H2O + DNA-containing-diamino-hydro-formamidops = 2,6-Diamino-4-hydroxy-5-(N-methyl)formamidopyrimidine + DNA-containing-a-Apyrimidinic-Sites
